Candidate Homo sapiens genes, from OCR of the figure and alias matching: EPO, JAK2, JAK1, MTOR

Caption: JAK/STAT pathway and potential therapeutic targets.Abbreviations: DNA, deoxyribonucleic acid; EPO, erythropoietin; IL, interleukin; JAK, Janus kinase; PI3K, phosphoinositide 3-kinase; P*, phosphorylation; MAPK, mitogen-activated protein kinase; mTOR, mammalian target of rapamycin; SOCS, suppressor of cytokine signaling; STAT, signal transducer and activator of transcription; TNF, tumor necrosis factor.
Paper: Emerging treatment options for myelofibrosis: focus on pacritinib. Vivian Chow, et al. Onco Targets Ther. 2016;9:2655-2665. PMC4863690, F1
Pathway figure: Emerging treatment options for myelofibrosis: focus on pacritinib.
